RHEA:19673: pyrogallol 1,2-oxygenase

Enzyme classification: EC 1.13.11.35, pyrogallol 1,2-oxygenase
Equation: 1,2,3-trihydroxybenzene + O2 = (2Z,4E)-2-hydroxyhexa-2,4-dienedioate + 2 H(+)
Left side:
- 1,2,3-trihydroxybenzene [pyrogallol]: CHEBI:16164; formula C6H6O3, charge 0; SMILES Oc1cccc(O)c1O
- O2 [dioxygen]: CHEBI:15379; formula O2, charge 0; SMILES O=O
Right side:
- (2Z,4E)-2-hydroxyhexa-2,4-dienedioate [(2Z,4E)-2-hydroxymuconate(2−)]: CHEBI:28080; formula C6H4O5, charge -2; SMILES O=C([O-])/C=C/C=C(\O)C(=O)[O-]
- 2 x H(+) [hydron]: CHEBI:15378; formula H, charge 1; SMILES [H+]
Reaction SMILES (left to right): OC1=CC=CC(O)=C1O.O=O>>O=C([O-])/C=C/C=C(\O)C(=O)[O-].[H+].[H+]
Status: approved, chemically balanced.
Gene Ontology function: GO:0050240 pyrogallol 1,2-oxygenase activity
Cross-references: MetaCyc PYROGALLOL-12-OXYGENASE-RXN; KEGG R03246

Enzymes curated in Swiss-Prot (1 proteins, 1 organisms):
- Rhodococcus opacus (Nocardia opaca): clcA, 4-chlorocatechol 1,2-dioxygenase (O67987; experimental; PMID:23261399)

Literature: PMID:7217008
